Automatic matches of the figure's words to Homo sapiens gene names (unchecked): IL18, IL10, IL4

Caption: Schematic model illustrating the signaling pathway by which ANG suppresses the inflammatory response involving TBK1-mediated NF-κB nuclear translocation in HCFs inflamed by TNF-α. ANG reduces the mRNA expression of proinflammatory cytokines (IL-1β, -6, and -8) and enhances the mRNA expression of anti-inflammatory cytokines (IL-4 and -10). ANG also inhibits NF-κB nuclear translocation through a reduction in TNFR1 and 2 mRNA expression and TBK1 production. The cascade underlying the effect of ANG results in a decrease in inflammatory cytokines and chemokines such as MCP-1 and IL-6 and -8.
Paper: Angiogenin Reduces Immune Inflammation via Inhibition of TANK-Binding Kinase 1 Expression in Human Corneal Fibroblast Cells. Seung Hoon Lee, et al. Mediators Inflamm. 2014;2014:861435. PMC4016892, Figure 6
Pathway figure: Schematic model illustrating the signaling pathway by which ANG suppresses the inflammatory response involving TBK1-mediated NFKB nuclear translocation in HCFs inflamed by TNFA
